iECD_1391: Arginine and Proline Metabolism
Organism: Escherichia coli BL21(DE3)
41 reactions and 41 genes.

- N2-Acetyl-L-ornithine + H2O → Acetate + Ornithine in the cytosol. Acetylornithine deacetylase (EC 3.5.1.16, 3.5.1.14), encoded by argE [ECD_03842]. Rhea 15941, 15942; KEGG R00669; MetaNetX MNXR95377.
- Carbamoyl phosphate + Ornithine ⇌ L-Citrulline + H+ + Phosphate in the cytosol. Ornithine carbamoyltransferase (EC 2.1.3.3), encoded by argI [ECD_04120]. Rhea 19514, 19516; KEGG R01398; MetaNetX MNXR102137.
- L-Aspartate + ATP + L-Citrulline → AMP + N(omega)-(L-Arginino)succinate + H+ + Diphosphate in the cytosol. Argininosuccinate synthase (EC 6.3.4.5), encoded by argG [ECD_03038]. Rhea 10933, 10935; KEGG R01954; MetaNetX MNXR138060.
- N(omega)-(L-Arginino)succinate ⇌ L-Arginine + Fumarate in the cytosol. Argininosuccinate lyase (EC 4.3.2.1), encoded by argH [ECD_03845]. Rhea 24021, 24020; KEGG R01086; MetaNetX MNXR138059.
- L-Arginine + H+ → Agmatine + CO2 in the cytosol. Arginine decarboxylase (EC 4.1.1.19), encoded by adiA [ECD_03988]. Rhea 17641, 17642; KEGG R00566; MetaNetX MNXR95940.
- Agmatine + H2O → Putrescine + Urea in the cytosol. Agmatinase (EC 3.5.3.11), encoded by speB [ECD_02767]. Rhea 13929, 13931; KEGG R01157; MetaNetX MNXR95554.
- 2-Oxoglutarate + Putrescine → 4-Aminobutanal + L-Glutamate in the cytosol. Putrescine Transaminase (EC 2.6.1.29, 2.6.1.82), encoded by ygjG [ECD_02942]. Rhea 23817, 23819; KEGG R01155; MetaNetX MNXR103337.
- 4-Aminobutanal + H2O + NAD+ → 4-Aminobutanoate + 2 H+ + NADH in the cytosol. Aminobutyraldehyde dehydrogenase (EC 1.2.1.19, 1.2.1.3, 1.2.1.-), encoded by ydcW [ECD_01401]. Rhea 19108, 19105; KEGG R02549; MetaNetX MNXR95191.
- 4-Aminobutanoate + 2-Oxoglutarate → L-Glutamate + Succinic semialdehyde in the cytosol. 4-aminobutyrate transaminase (EC 2.6.1.19), encoded by gabT [ECD_02518] or goaG [ECD_01279]. Rhea 23353, 23352; KEGG R01648; MetaNetX MNXR95186.
- Acetyl-CoA + L-Glutamate → N-Acetyl-L-glutamate + CoA + H+ in the cytosol. N-acetylglutamate synthase (EC 2.3.1.1), encoded by argA [ECD_02666]. Rhea 24295, 24292; KEGG R00259; MetaNetX MNXR95259.
- N-Acetyl-L-glutamate + ATP → N-Acetyl-L-glutamyl 5-phosphate + ADP in the cytosol. Acetylglutamate kinase (EC 2.7.2.8), encoded by argB [ECD_03844]. Rhea 14632, 14631; KEGG R02649; MetaNetX MNXR95256.
- N-Acetyl-L-glutamate 5-semialdehyde + NADP+ + Phosphate ⇌ N-Acetyl-L-glutamyl 5-phosphate + H+ + NADPH in the cytosol. N-acetyl-g-glutamyl-phosphate reductase (EC 1.2.1.38), encoded by argC [ECD_03843]. Rhea 21590, 21591; KEGG R03443; MetaNetX MNXR95530.
- N2-Acetyl-L-ornithine + 2-Oxoglutarate ⇌ N-Acetyl-L-glutamate 5-semialdehyde + L-Glutamate in the cytosol. Acetylornithine transaminase (EC 2.6.1.11), encoded by astC [ECD_01717] or argD [ECD_03210]. Rhea 18051, 18050; KEGG R02283; MetaNetX MNXR95388.
- N-Acetyl-L-glutamate 5-semialdehyde + H2O → Acetate + L-Glutamate 5-semialdehyde in the cytosol. N-acetylornithine deacetylase, encoded by argE [ECD_03842]. Rhea 30505, 30503; MetaNetX MNXR101860.
- L-Glutamate 5-semialdehyde → 1-Pyrroline-5-carboxylate + H2O + H+ in the cytosol. L-glutamate 5-semialdehyde dehydratase (spontaneous), spontaneous (no gene). Rhea 28237, 28234; KEGG R03314; MetaNetX MNXR99897.
- 1-Pyrroline-5-carboxylate + 2 H2O + NAD+ → L-Glutamate + H+ + NADH in the cytosol. 1-pyrroline-5-carboxylate dehydrogenase (EC 1.5.1.12, 1.2.1.88), encoded by putA [ECD_01017]. Rhea 16417, 16418; KEGG R00707; MetaNetX MNXR102301.
- ATP + L-Glutamate → ADP + L-Glutamate 5-phosphate in the cytosol. Glutamate 5-kinase (EC 2.7.2.11), encoded by proB [ECD_00239]. Rhea 14878, 14880; KEGG R00239; MetaNetX MNXR100277.
- L-Glutamate 5-phosphate + H+ + NADPH → L-Glutamate 5-semialdehyde + NADP+ + Phosphate in the cytosol. Glutamate-5-semialdehyde dehydrogenase (EC 1.2.1.41), encoded by proA [ECD_00240]. Rhea 19541, 19543; KEGG R03313; MetaNetX MNXR99896.
- 2-keto-4-methylthiobutyrate + L-Glutamate → 2-Oxoglutarate + L-Methionine in the cytosol. 2-keto-4-methylthiobutyrate transamination (EC 2.6.1.57, 2.6.1.5), encoded by tyrB [ECD_03926]. Rhea 25799, 25797; KEGG R07396; MetaNetX MNXR95923.
- 2-Oxoglutarate + N2-Succinyl-L-ornithine → L-Glutamate + N2-Succinyl-L-glutamate 5-semialdehyde in the cytosol. Succinylornithine transaminase (EC 2.6.1.81), encoded by astC [ECD_01717]. Rhea 16954, 16953; KEGG R04217; MetaNetX MNXR104477.
- H2O + NAD+ + N2-Succinyl-L-glutamate 5-semialdehyde → 2 H+ + NADH + N2-Succinyl-L-glutamate in the cytosol. Succinylglutamic semialdehyde dehydrogenase (EC 1.2.1.71), encoded by astD [ECD_01715]. Rhea 10813, 10812; KEGG R05049; MetaNetX MNXR104368.
- H2O + N2-Succinyl-L-glutamate → L-Glutamate + Succinate in the cytosol. Succinylglutamate desuccinylase (EC 3.5.1.96), encoded by astE [ECD_01713]. Rhea 15170, 15172; KEGG R00411; MetaNetX MNXR104362.
- 1-Pyrroline-5-carboxylate + 2 H+ + NADPH → NADP+ + L-Proline in the cytosol. Pyrroline-5-carboxylate reductase (EC 1.5.1.2), encoded by proC [ECD_00333]. Rhea 14111, 14112; KEGG R01251; MetaNetX MNXR102302.
- FAD + L-Proline → 1-Pyrroline-5-carboxylate + FADH2 + H+ in the cytosol. Proline dehydrogenase (EC 1.5.-.-, 1.5.99.8), encoded by putA [ECD_01017]. Rhea 26124, 26127; KEGG R10507; MetaNetX MNXR103187.
- H+ + NADH + Succinic semialdehyde ⇌ Gamma-hydroxybutyrate + NAD+ in the cytosol. Gamma-hydroxybutyrate dehydrogenase (NADH) (EC 1.1.1.61), encoded by yihU [ECD_03767]. Rhea 23948, 23950; KEGG R01644; MetaNetX MNXR100140.
- H2O + NAD+ + Succinic semialdehyde → 2 H+ + NADH + Succinate in the cytosol. Succinate-semialdehyde dehydrogenase (NAD) (EC 1.2.1.16, 1.2.1.24), encoded by yneI [ECD_01482]. Rhea 13218, 13219; KEGG R00713; MetaNetX MNXR104540.
- H2O + NADP+ + Succinic semialdehyde → 2 H+ + NADPH + Succinate in the cytosol. Succinate-semialdehyde dehydrogenase (NADP) (EC 1.2.1.79, 1.2.1.16), encoded by gabD [ECD_02517] or yneI [ECD_01482]. Rhea 13216, 13215; KEGG R00714; MetaNetX MNXR104541.
- S-Adenosylmethioninamine + Putrescine → 5-Methylthioadenosine + H+ + Spermidine in the cytosol. Spermidine synthase (EC 2.5.1.16), encoded by speE [ECD_00120]. Rhea 12724, 12721; KEGG R01920; MetaNetX MNXR95860.
- 5-Methylthioadenosine + H2O → 5-Methylthio-D-ribose + Adenine in the cytosol. Methylthioadenosine nucleosidase (EC 3.2.2.9, 3.2.2.16), encoded by pfs [ECD_00158]. Rhea 13620, 13619; KEGG R01401; MetaNetX MNXR101744.
- ATP + Reduced glutathione + Spermidine → ADP + Glutathionylspermidine + H+ + Phosphate in the cytosol. Glutathionylspermidine synthetase (EC 6.3.1.8, 6.3.1.9), encoded by gss [ECD_02864]. Rhea 21272, 21273; KEGG R01917; MetaNetX MNXR100438.
- Glutathionylspermidine + H2O → Reduced glutathione + Spermidine in the cytosol. Glutathionylspermidine amidase (EC 3.5.1.-, 3.5.1.78), encoded by gss [ECD_02864]. Rhea 17175, 17173; KEGG R01918; MetaNetX MNXR100437.
- Acetyl-CoA + Spermidine → N1-Acetylspermidine + CoA + H+ in the cytosol. Spermidine acetyltransferase (EC 2.3.1.57), encoded by speG [ECD_01553]. Rhea 28153, 28151; MetaNetX MNXR104491.
- Acetyl-CoA + Spermidine → CoA + H+ + N8-Acetylspermidine in the cytosol. Spermidine acetyltransferase (N8) (EC 2.6.1.29, 2.3.1.57), encoded by speG [ECD_01553]. Rhea 28272, 28273; MetaNetX MNXR104492.
- L-Arginine + Succinyl-CoA → CoA + H+ + N2-Succinyl-L-arginine in the cytosol. Arginine succinyltransferase (EC 2.3.1.109), encoded by astA [ECD_01716]. Rhea 15185, 15187; KEGG R00832; MetaNetX MNXR96115.
- 2 H2O + 2 H+ + N2-Succinyl-L-arginine → CO2 + 2 Ammonium + N2-Succinyl-L-ornithine in the cytosol. Succinylarginine dihydrolase (EC 3.5.3.23), encoded by astB [ECD_01714]. Rhea 19534, 19535; KEGG R04189; MetaNetX MNXR104239.
- H+ + Ornithine → CO2 + Putrescine in the cytosol. Ornithine Decarboxylase (EC 4.1.1.17), encoded by speC [ECD_02795] or speF [ECD_00649]. Rhea 22964, 22967; KEGG R00670; MetaNetX MNXR102209.
- S-Adenosyl-L-methionine + H+ → S-Adenosylmethioninamine + CO2 in the cytosol. Adenosylmethionine decarboxylase (EC 4.1.1.50), encoded by speD [ECD_00119]. Rhea 15982, 15983; KEGG R00178; MetaNetX MNXR95455.
- 1,5-Diaminopentane + S-Adenosylmethioninamine → 5-Methylthioadenosine + H+ + N-3-aminopropyl-1,5-diaminopentane in the cytosol. Aminopropylcadaverine synthase (EC 2.5.1.16), encoded by speE [ECD_00120]. Rhea 33387, 33389; KEGG R08359; MetaNetX MNXR95867.
- L-Arginine + H+ → Agmatine + CO2 in the periplasm. Arginine decarboxylase (EC 4.1.1.19), encoded by speA [ECD_02768]. Rhea 17641, 17642; KEGG R00566; MetaNetX MNXR95940.
- H2O + L-Prolinylglycine → Glycine + L-Proline in the cytosol. Aminopeptidase (pro-gly), encoded by pepA [ECD_04126] or pepD [ECD_00232] or pepB [ECD_02415] or pepN [ECD_00936]. Rhea 28802, 28799; MetaNetX MNXR95829.
- 2 ATP + L-Glutamine + H2O + Bicarbonate → 2 ADP + Carbamoyl phosphate + L-Glutamate + 2 H+ + Phosphate in the cytosol. Carbamoyl-phosphate synthase (glutamine-hydrolysing) (EC 6.3.5.5), encoded by carA [ECD_00036] and carB [ECD_00037]. Rhea 18635, 18633; KEGG R00575; MetaNetX MNXR96485.